A biochemical reaction

Equation
17alpha-Hydroxypregnenolone + NAD+ <=> 17alpha-Hydroxyprogesterone + NADH + H+

Compounds
* NAD+ (C00003, C21H28N7O14P2)
* NADH (C00004, C21H29N7O14P2)
* H+ (C00080, H)
* 17alpha-Hydroxyprogesterone (C01176, C21H30O3)
* 17alpha-Hydroxypregnenolone (C05138, C21H32O3)

Substrate-product pairs
* NAD+ / NADH (RC00001)
* 17alpha-Hydroxyprogesterone / 17alpha-Hydroxypregnenolone (RC00146)

Pathways
* Steroid hormone biosynthesis (map00140)
* Metabolic pathways (map01100)

Modules
* C19-Steroid hormone biosynthesis (androgen backdoor pathway), pregnenolone => androsterone => dihydrotestosterone (M00977)

Name of this reaction: 17alpha-hydroxypregnenolone:NAD+ 3-oxidoreductase
KEGG reaction R03327

Enzymes
* 3beta-hydroxy-Delta5-steroid dehydrogenase (EC 1.1.1.145)
* steroid Delta-isomerase (EC 5.3.3.1)

Orthologs
* 3beta-hydroxy-Delta5-steroid dehydrogenase / steroid Delta-isomerase (HSD3B, K00070): human HSD3B1, HSD3B2

Comment
* NADP+ (see R03328)
* multi-step reaction (see R03176+R02644)
